TPM1: innate immunity interactions
Curated in InnateDB. Organism: Homo sapiens.

- Ubiquitination reaction involving TPM1 and UBB (ubiquitination reaction). ubiquitinase assay, T cell, T-lymphocyte cell line, PMID 24816145